# HNMT
Organism: Homo sapiens
Identifier: P50135
Protein name: Histamine N-methyltransferase

Regulation collected from pathway and interaction resources:
- AR (Androgen receptor) regulates transcription of HNMT [HTRIdb; PMID 20610535]

Intercellular roles and location: intracellular